Recent trends in the chemistry of Sandmeyer reaction: a review
Recent trends in the chemistry of Sandmeyer reaction: a review. Rabia Akhtar, et al. Mol Divers. 2021 Aug 20 ;26(3):1837-1873. PMC8378299, SF44

Synthetic pathway for agomelatine 183, an antidepressant drug
